Pathway figure: HPV immune modulation of the tumor microenvironment
Paper: Tumor Immunity and Immunotherapy for HPV-related cancers. Achraf Shamseddine, et al. Cancer Discov. ;11(8):1896-1912. PMC8338882, F2
Automatic matches of the figure's words to Homo sapiens gene names (unchecked): FOXP3, CD4, CD28, CD80, CD86, HLA-E

Caption: HPV infected tumor cells promote an immunosuppressive microenvironment through several mechanisms. Downregulation of antigen presentation on MHC by HPV E5 or mutations in antigen presentation pathway genes leads to decreased recognition by effector T cells. Upregulation of the PD-L1 immune checkpoint on infected tumor cells can lead to inhibition of cytolytic T cell activity. HPV also modulates HLA expression to engage NK cell inhibitory receptors, for example through the interaction of HLA-E molecules with NKG2A. There is also evidence of HPV-antigen specific FOXP3+ T regulatory cells, which function to suppress both CD8+ and CD4+ cells in the tumor microenvironment. CD4+ cells are typically skewed towards a Th2 response due to an upregulation of Th2 cytokines, which stimulates a humoral response. In some HPV-positive malignancies, a high frequency of antibodies specific to E2, E6, and E7 is also detected.
